Target: GRIP2
Organism: Homo sapiens
Identifier: Q9C0E4
Protein name: Glutamate receptor-interacting protein 2

Regulation collected from pathway and interaction resources:
1. Binding partners, no direction known: ABL1 [DOMINO, SPIKE; PMID 17474147]; CRK [DOMINO, SPIKE; PMID 17474147]

Intercellular roles and location: intracellular